MNXR144046: RXN-708.c

Reaction: H(+) (MNXM1) + NADPH (MNXM738702) + 24-methylcholesta-5,24-dien-3beta-ol (MNXM8079) = NADP(+) (MNXM5) + campesterol (MNXM731577)
Mass and charge balanced.
EC numbers: 1.3.-.-

The same reaction in each source database:
- MetaCyc RXN-708: campesterol + NADP+ <= 24-methyldesmosterol + NADPH + H+
- ModelSEED rxn24242 (RXN-708.c): NADPH + H+ + 24-methyldesmosterol = NADP + Campesterol
- ModelSEED rxn24243 (RXN-708.r): NADPH + H+ + 24-methyldesmosterol = NADP + Campesterol
